EC 1.14.13.47: (S)-limonene 3-monooxygenase (BRENDA)
Synonyms: (-)-limonene 3-hydroxylase, (-)-limonene 3-monooxygenase, (-)-limonene,NADPH:oxygen oxidoreductase (3-hydroxylating), (-)-limonene-3-hydroxylase, L3oh, limonene-3-hydroxylase, More, oxygenase, (-)-limonene 3-mono-